Ortholog: radixin
KEGG ortholog K05762
Symbol: RDX

[Pathways]
IgSF CAM signaling (map04517)
Tight junction (map04530)
Regulation of actin cytoskeleton (map04810)
Proteoglycans in cancer (map05205)
MicroRNAs in cancer (map05206)

[Diseases]
Deafness, autosomal recessive (H00605)

[Functional classification]
KEGG Orthology (KO) > Brite Hierarchies > Protein families: signaling and cellular processes > Cytoskeleton proteins
KEGG Orthology (KO) > Brite Hierarchies > Protein families: signaling and cellular processes > Exosome
Cytoskeleton proteins > Eukaryotic cytoskeleton proteins > Actin filaments / Microfilaments > Actin-binding proteins > Ezrin/Radixin/Moesin
Exosome > Exosomal proteins > Proteins found in most exosomes

[Genes in model organisms]
Homo sapiens (human): RDX
Mus musculus (house mouse): Rdx
Rattus norvegicus (rat): Rdx

[Cross-references]
TC: 8.A.25.1

[References]
Khan SY et al. Mutations of the RDX gene cause nonsyndromic hearing loss at the DFNB24 locus. Hum Mutat 28:417-23 (2007) doi:10.1002/humu.20469
Wilgenbus KK et al. Molecular cloning, cDNA sequence, and chromosomal assignment of the human radixin gene and two dispersed pseudogenes. Genomics 16:199-206 (1993) PMID:8486357
